beta-alanine---2-oxoglutarate transaminase
EC 2.6.1.120
Class: Transferases > Transferring nitrogenous groups > Transaminases
Systematic name: beta-alanine:2-oxoglutarate aminotransferase
Also called: pydD (gene name); beta-alanine aminotransferase

[Reaction]
  beta-alanine + 2-oxoglutarate = 3-oxopropanoate + L-glutamate

[Reactions in KEGG]
  beta-Alanine + 2-Oxoglutarate <=> 3-Oxopropanoate + L-Glutamate (R00908)

[Substrates]
  beta-alanine; 2-oxoglutarate

[Products]
  3-oxopropanoate; L-glutamate

[Pathways]
  beta-Alanine metabolism (map00410)
  Propanoate metabolism (map00640)
  Metabolic pathways (map01100)

[Comment]
  The enzyme, found in many Gram-positive bacteria, participates in the reductive degradation of pyrimidines. In eukaryotes this activity is catalysed by EC 2.6.1.19, 4-aminobutyrate---2-oxoglutarate transaminase.

[Orthologs]
  beta-alanine---2-oxoglutarate transaminase (pydD, K25571)

[History]
  EC 2.6.1.120 created 2021

[References]
  Fujimoto S et al. The level of beta-alanine aminotransferase activity in regenerating and differentiating rat liver. Biochim Biophys Acta 882:106-12 (1986) PMID:3085724
  Yin J et al. An extended bacterial reductive pyrimidine degradation pathway that enables nitrogen release from beta-alanine. J Biol Chem 294:15662-15671 (2019) PMID:31455636
